MNXR205980: reaction in the MetaNetX namespace

Reaction: (9E)-tetradecenoic acid (MNXM1364443) + sn-glycerol 3-phosphate (MNXM66) = 2-(7Z-tetradecenoyl)-sn-glycero-3-phosphate(2-) (MNXM1413270) + H2O (WATER)
Mass and charge balanced.
Compounds:
- (9E)-tetradecenoic acid (MNXM1364443; chebi:131381), C14H26O2, charge 0, SMILES CCCC/C=C/CCCCCCCC(=O)O
- sn-glycerol 3-phosphate (MNXM66; chebi:57597), C3H7O6P, charge -2, SMILES O=P([O-])([O-])OC[C@H](O)CO
- 2-(7Z-tetradecenoyl)-sn-glycero-3-phosphate(2-) (MNXM1413270; chebi:234302), C17H31O7P, charge -2, SMILES CCCCCC/C=C\CCCCCC(=O)O[C@H](CO)COP(=O)([O-])[O-]
- H2O (WATER; mnx:WATER), H2O, charge 0, SMILES [H]O[H]

The same reaction in each source database:
- VMH LPLIPAL2A141: Water + 2-tetradec-7-enoyl-sn-glycerol 3-phosphate => 2 h + Glycerol 3-phosphate + tetradecenoate (n-C14:1)
